Pathway figure: Signal transduction pathway through TLR
Paper: Consequences of nongenomic actions of estradiol on pathogenic genital tract response. Paula Solar, et al. J Mol Signal. 2013;8:1-1. PMC3570385, F1
Text mining of the figure suggests these Homo sapiens genes: TNF, TLR2, TLR6, TLR4, TLR9, TLR3, TLR7, TOLLIP, TRADD, FADD, TRAF6, TAB2, TAB1

Caption: Signal transduction pathway through TLR. The signal transduction pathway was determined in human tissue in monocytes/macrophages, dendritic cells, intestinal epithelial and endothelial cells.
